Reaction: UDP + Thomsen-Friedenreich antigen = UDP-D-galactose + N-Acetyl-alpha-D-galactosaminyl-polypeptide
Not balanced or not checked.
Compounds:
- UDP (MNXM1102130; keggG:G10619)
- Thomsen-Friedenreich antigen (MNXM730675; keggG:G00024)
- UDP-D-galactose (MNXM741191; keggG:G10609)
- N-Acetyl-alpha-D-galactosaminyl-polypeptide (MNXM7559; keggC:C04387), C8H14NO6*, charge 0, SMILES [*]O[C@H]1O[C@H](CO)[C@H](O)[C@H](O)[C@H]1NC(C)=O

The same reaction in each source database:
- KEGG: UDP-D-galactose + Tn antigen <=> UDP + Thomsen-Friedenreich antigen

Names: N-acetylgalactosaminide beta-1,3-galactosyltransferase
EC numbers: 2.4.1.122 (N-acetylgalactosaminide beta-1,3-galactosyltransferase)
Source identifiers: KEGG R05908
MetaNetX MNXR145754
